MNXR162596: Ribonucleoside-diphosphate reductase (GDP), nuclear (tryparedoxin)

Reaction: Oxidized tryparedoxin (MNXM1094321) + dGDP (MNXM436) + H2O (WATER) = Reduced tryparedoxin (MNXM1094322) + GDP (MNXM1103285)
Not balanced or not checked.
Compounds:
- Oxidized tryparedoxin (MNXM1094321; biggM:trpdox)
- dGDP (MNXM436; chebi:58595), C10H12N5O10P2, charge -3, SMILES NC1=NC2=C(N=CN2[C@H]2C[C@H](O)[C@@H](COP(=O)([O-])OP(=O)([O-])[O-])O2)C(=O)N1
- H2O (WATER; mnx:WATER), H2O, charge 0, SMILES [H]O[H]
- Reduced tryparedoxin (MNXM1094322; biggM:trpdrd)
- GDP (MNXM1103285; chebi:58189), C10H12N5O11P2, charge -3, SMILES NC1=NC2=C(N=CN2[C@@H]2O[C@H](COP(=O)([O-])OP(=O)([O-])[O-])[C@@H](O)[C@H]2O)C(=O)N1

The same reaction in each source database:
- BiGG RNDR2_n (Ribonucleoside-diphosphate reductase (GDP), nuclear (tryparedoxin)): DGDP C10H12N5O10P2 + H2O H2O + Oxidized tryparedoxin X = GDP C10H12N5O11P2 + Reduced tryparedoxin XH2
